An enzyme

## Reaction
* Cleavage of proteins with aromatic side chains in the P1 position

Name of this enzyme: stratum corneum chymotryptic enzyme
EC 3.4.21.117
Class: Hydrolases > Acting on peptide bonds (peptidases) > Serine endopeptidases
Also called: kallikrein 7; SCCE; KLK7; PRSS6; hK7

## Comment
* This enzyme has wide substrate specificity, being able to degrade heat-denatured bovine casein and the alpha-chain of native human fibrinogen. It cleaves the B chain of bovine insulin at Leu6!Cya7, Tyr16!Leu17, Phe25!Tyr26 and Tyr26!Thr27 [1]. It is thought to play a role in the desquamation (skin-shedding) of the outer layer of skin, the stratum corneum, by degrading intercellular cohesive structures [1,2]. Belongs in peptidase family S1A.

## Orthologs
* kallikrein 7 (KLK7, PRSS6, K08668): human KLK7

## History
* EC 3.4.21.117 created 2006

## References
* Skytt A et al. Primary substrate specificity of recombinant human stratum corneum chymotryptic enzyme. Biochem Biophys Res Commun 211:586-9 (1995) PMID:7794273
* Egelrud T. Purification and preliminary characterization of stratum corneum chymotryptic enzyme: a proteinase that may be involved in desquamation. J Invest Dermatol 101:200-4 (1993) PMID:8393902
* Hansson L et al. Cloning, expression, and characterization of stratum corneum chymotryptic enzyme. A skin-specific human serine proteinase. J Biol Chem 269:19420-6 (1994) PMID:8034709
* Yousef GM et al. The KLK7 (PRSS6) gene, encoding for the stratum corneum chymotryptic enzyme is a new member of the human kallikrein gene family - genomic characterization, mapping, tissue expression and hormonal regulation. Gene 254:119-28 (2000) PMID:10974542
* Vasilopoulos Y et al. Genetic association between an AACC insertion in the 3'UTR of the stratum corneum chymotryptic enzyme gene and atopic dermatitis. J Invest Dermatol 123:62-6 (2004) PMID:15191543
